AMP biosynthesis via salvage pathway in Geobacillus stearothermophilus (Bacillus stearothermophilus)

Class: Purine metabolism

Sub-pathway: AMP from ADP
Step 1 of 1: Adenylate kinase, gene adk, UniProt P27142, EC 2.7.4.3
  AMP + ATP = 2 ADP [RHEA:12973] PMID:1554691
  Location: Cytoplasm
  Evidence for the pathway: by sequence model
